olp (ZFIN:ZDB-GENE-070117-2242)
Organism: Danio rerio
Type: Gene Ontology causal activity model

Annotated activities:
- ZDB-GENE-070117-2242 acts causally upstream of or within heart morphogenesis [mutant phenotype: PMID 9007249]